Mesalamine
Mus musculus, Comparative Toxicogenomics Database, MeSH D019804

Interactions in context:
- Mesalamine inhibits the reaction [Dextran Sulfate results in increased activity of and results in increased cleavage of CASP1 protein] (PMID 37001609)
- Mesalamine inhibits the reaction [[Azoxymethane co-treated with Dextran Sulfate] results in increased expression of CCL2 mRNA] (PMID 39547268)
- Mesalamine inhibits the reaction [Dextran Sulfate results in increased expression of CCL3 mRNA] (PMID 33130971)
- Mesalamine inhibits the reaction [Dextran Sulfate results in increased cleavage of GSDMD protein] (PMID 37001609)
- Mesalamine inhibits the reaction [Dextran Sulfate results in increased expression of HK1 protein] (PMID 37001609)
- Mesalamine inhibits the reaction [Dextran Sulfate results in increased expression of IL12B mRNA] (PMID 33130971)
- Mesalamine inhibits the reaction [Dextran Sulfate results in increased expression of IL17A mRNA] (PMID 33130971)
- Mesalamine inhibits the reaction [Dextran Sulfate results in increased secretion of IL18 protein] (PMID 37001609)
- Mesalamine inhibits the reaction [[Azoxymethane co-treated with Dextran Sulfate] results in increased expression of IL1B protein] (PMID 39547268)
- Mesalamine inhibits the reaction [Dextran Sulfate results in increased cleavage of IL1B protein] (PMID 37001609)
- Mesalamine inhibits the reaction [Dextran Sulfate results in increased expression of IL1B mRNA] (PMID 33130971)
- Mesalamine inhibits the reaction [Dextran Sulfate results in increased expression of IL1B protein] (PMID 33130971)
- Mesalamine inhibits the reaction [Dextran Sulfate results in increased secretion of IL1B protein] (PMID 36543318, 37001609)
- Mesalamine inhibits the reaction [[Azoxymethane co-treated with Dextran Sulfate] results in increased expression of IL6 mRNA] (PMID 39547268)
- Mesalamine inhibits the reaction [[Azoxymethane co-treated with Dextran Sulfate] results in increased expression of IL6 protein] (PMID 39547268)
- Mesalamine inhibits the reaction [Dextran Sulfate results in increased expression of IL6 mRNA] (PMID 33130971)
- Mesalamine inhibits the reaction [Dextran Sulfate results in increased expression of IL6 protein] (PMID 33130971)
- Mesalamine inhibits the reaction [Dextran Sulfate results in increased secretion of IL6 protein] (PMID 36543318, 37001609)
- Mesalamine inhibits the reaction [Dextran Sulfate results in increased expression of and affects the localization of JUN protein] (PMID 33130971)
- Mesalamine inhibits the reaction [[Azoxymethane co-treated with Dextran Sulfate] results in increased phosphorylation of MAPK1 protein] (PMID 39547268)
- Mesalamine inhibits the reaction [[Azoxymethane co-treated with Dextran Sulfate] results in increased phosphorylation of MAPK3 protein] (PMID 39547268)
- Mesalamine inhibits the reaction [Dextran Sulfate results in increased activity of MPO protein] (PMID 33130971)
- Mesalamine inhibits the reaction [Trinitrobenzenesulfonic Acid results in increased activity of MPO protein] (PMID 25079872)
- Mesalamine inhibits the reaction [Dextran Sulfate results in increased expression of NLRP3 protein] (PMID 37001609)
- Mesalamine inhibits the reaction [Dextran Sulfate results in increased activity of NOS2 protein] (PMID 33130971)
- Mesalamine inhibits the reaction [Dextran Sulfate results in increased expression of NOS2 protein] (PMID 36543318)
- Mesalamine inhibits the reaction [Dextran Sulfate results in decreased expression of OCLN protein] (PMID 39719254)
- Mesalamine inhibits the reaction [Dextran Sulfate affects the localization of PPARG protein] (PMID 33130971)
- Mesalamine inhibits the reaction [Dextran Sulfate results in increased expression of PTGES protein] (PMID 36543318)
- Mesalamine inhibits the reaction [[Azoxymethane co-treated with Dextran Sulfate] results in increased expression of PTGS2 mRNA] (PMID 39547268)
- Mesalamine inhibits the reaction [[Azoxymethane co-treated with Dextran Sulfate] results in increased expression of PTGS2 protein] (PMID 39547268)
- Mesalamine inhibits the reaction [[Azoxymethane co-treated with Dextran Sulfate] results in increased phosphorylation of RELA protein] (PMID 39547268)
- Mesalamine inhibits the reaction [Dextran Sulfate results in increased phosphorylation of RELA protein] (PMID 36543318)
- Mesalamine results in increased expression of and affects the localization of RELA protein (PMID 33130971)
- Mesalamine inhibits the reaction [Dextran Sulfate results in increased phosphorylation of STAT3 protein] (PMID 36543318)
- Mesalamine inhibits the reaction [Dextran Sulfate results in decreased expression of TJP1 protein] (PMID 39719254)
- Mesalamine inhibits the reaction [Dextran Sulfate results in increased expression of TLR4 protein] (PMID 36543318)
- Mesalamine inhibits the reaction [[Azoxymethane co-treated with Dextran Sulfate] results in increased expression of TNF mRNA] (PMID 39547268)
- Mesalamine inhibits the reaction [[Azoxymethane co-treated with Dextran Sulfate] results in increased expression of TNF protein] (PMID 39547268)
- Mesalamine inhibits the reaction [Dextran Sulfate results in increased expression of TNF mRNA] (PMID 33130971)
- Mesalamine inhibits the reaction [Dextran Sulfate results in increased expression of TNF protein] (PMID 33130971)
- Mesalamine inhibits the reaction [Dextran Sulfate results in increased secretion of TNF protein] (PMID 37001609)
- Mesalamine inhibits the reaction [Dextran Sulfate results in decreased expression of TOLLIP protein] (PMID 36543318)
- Mesalamine inhibits the reaction [[Azoxymethane co-treated with Dextran Sulfate] results in increased expression of VEGFA protein] (PMID 39547268)

Effects on cell and tissue processes:
- Mesalamine inhibits the reaction [Dextran Sulfate results in increased peroxidase activity], in Colon (PMID 36543318)
- Mesalamine inhibits the reaction [[Azoxymethane co-treated with Dextran Sulfate] results in increased positive regulation of angiogenesis], in Colon (PMID 39547268)
- Mesalamine inhibits the reaction [[Azoxymethane co-treated with Dextran Sulfate] results in increased positive regulation of cell population proliferation], in Colon (PMID 39547268)
- Mesalamine inhibits the reaction [[Azoxymethane co-treated with Dextran Sulfate] results in increased positive regulation of macrophage migration], in Colon (PMID 39547268)
- [Dextran Sulfate affects regulation of intestinal absorption] which results in decreased abundance of Mesalamine, in Colon (PMID 38844255)
- [bisphenol F affects salicylic acid metabolic process] which results in increased abundance of Mesalamine, in Liver (PMID 38685157)
